Regulated entity: NDEL1
Type: protein
Organism: Homo sapiens
Identifier: Q9GZM8
Protein name: Nuclear distribution protein nudE-like 1

Curated causal relations that act on it:
DISC1 (Disrupted in schizophrenia 1 protein) up-regulates the activity of NDEL1 by binding.
  Evidence (PMID 17202468; Homo sapiens, neuron): Disrupted-In-Schizophrenia 1 (DISC1) is a candidate gene for susceptibility to schizophrenia. DISC1 is reported to interact with NudE-like (NUDEL), which forms a complex with lissencephaly-1 (LIS1) and 14-3-3ε. 14-3-3ε is involved in the proper localization of NUDEL and LIS1 in axons. the association with NUDEL and LIS1 supports the notion that DISC1 contributes to the neuronal development and morphology

PAFAH1B1 (Platelet-activating factor acetylhydrolase IB subunit beta) up-regulates the activity of NDEL1 by binding.
  Evidence (PMID 11163259; Mus musculus, neuron): We demonstrate that LIS1 directly interacts with the cytoplasmic dynein heavy chain (CDHC) and NUDEL. LIS1 is required for the proper distribution of NUDEL and cellular components regulated by CDHC function. Reduction of LIS1 leads to mislocalization of NUDEL, CDHC, β-tubulin, and the Golgi complex

YWHAE (14-3-3 protein epsilon) up-regulates the activity of NDEL1 by binding.
  Evidence (PMID 17202468; Homo sapiens, neuron): 14-3-3epsilon is involved in the proper localization of NUDEL and LIS1 in axons. 14-3-3ε binds to NUDEL phosphorylated by cyclin-dependent kinase (cdk5) and maintains NUDEL phosphorylation. Deficiency of 14-3-3ε causes mislocalization of the NUDEL/LIS1 complex from axons, suggesting that 14-3-3ε regulates the axonal targeting of the NUDEL/LIS1 complex by sustaining NUDEL phosphorylation

CDK1 (Cyclin-dependent kinase 1) up-regulates the activity of NDEL1 by phosphorylation at Ser242 (IPNGFGTsPLTPSAR), Thr219 (ASLSLPAtPVGKGTE), Thr245 (GFGTSPLtPSARISA).
  Evidence (PMID 12556484; in vitro; done): In this case, only NudelS2 and NudelS5 were phosphorylated. Therefore, T219, S242, and T245 of Nudel were phosphorylation sites of Cdc2 in vitro. In contrast, Erk2 only phosphorylated T219 and T245. These two sites, with surrounding sequences such as PATP from residues 217 to 220 and PLTP from 243 to 246, respectively, are indeed typical MAPK sites

CDK5 (Cyclin-dependent kinase 5) up-regulates the activity of NDEL1 by phosphorylation at Ser231 (GTENTFPsPKAIPNG), Ser198 (TRKSAPSsPTLDCEK), Ser242 (IPNGFGTsPLTPSAR).
  Evidence (PMID 12796778; Mus musculus): Three specific phosphorylation sites (Ser198, Thr219 and Ser231) and two weak phosphorylation sites (Ser242 and Thr245) for CDK5/p35 are located in this region of NUDEL   Each single or double mutant compromised,and the triple mutant completely eliminated, interaction with 14-3-3ε.   14-3-3ε sustains NUDEL phosphorylation and protects it from phosphatase.e dynein motor function.

CDK5/CDK5R1 (complex: CDK5, CDK5R1) up-regulates the activity of NDEL1 by phosphorylation at Thr219 (ASLSLPAtPVGKGTE).
  Evidence (PMID 12796778; Mus musculus, brain): Three specific phosphorylation sites (Ser198, Thr219 and Ser231) and two weak phosphorylation sites (Ser242 and Thr245) for CDK5/p35 are located in this region of NUDEL   Each single or double mutant compromised,and the triple mutant completely eliminated, interaction with 14-3-3ε.   14-3-3ε sustains NUDEL phosphorylation and protects it from phosphatase.e dynein motor function.

CyclinD1/CDK6 (complex: CCND1, CDK6) up-regulates the activity of NDEL1 by phosphorylation at Thr245 (GFGTSPLtPSARISA).
  Evidence (PMID 12796778; Mus musculus, brain): Three specific phosphorylation sites (Ser198, Thr219 and Ser231) and two weak phosphorylation sites (Ser242 and Thr245) for CDK5/p35 are located in this region of NUDEL   Each single or double mutant compromised,and the triple mutant completely eliminated, interaction with 14-3-3ε.   14-3-3ε sustains NUDEL phosphorylation and protects it from phosphatase.e dynein motor function.

MAPK1 (Mitogen-activated protein kinase 1) up-regulates the activity of NDEL1 by phosphorylation at Thr245 (GFGTSPLtPSARISA), Thr219 (ASLSLPAtPVGKGTE).
  Evidence (PMID 12556484; in vitro; done): In this case, only NudelS2 and NudelS5 were phosphorylated. Therefore, T219, S242, and T245 of Nudel were phosphorylation sites of Cdc2 in vitro. In contrast, Erk2 only phosphorylated T219 and T245. These two sites, with surrounding sequences such as PATP from residues 217 to 220 and PLTP from 243 to 246, respectively, are indeed typical MAPK sites

PPP4C (Serine/threonine-protein phosphatase 4 catalytic subunit) down-regulates the activity of NDEL1 by dephosphorylation at Thr219 (ASLSLPAtPVGKGTE).
  Evidence (PMID 18347064; Homo sapiens): Protein phosphatase 4 catalytic subunit regulates Cdk1 activity and microtubule organization via NDEL1 dephosphorylation PP4c selectively dephosphorylates NDEL1 at Cdk1 sites. We also demonstrate that PP4c negatively regulates Cdk1 activity at the centrosome. We next examined the ability of PP4c to dephosphorylate a Cdk1 phosphorylation site, phospho-T219

AURKA (Aurora kinase A) destabilizes NDEL1 by phosphorylation at Ser251 (LTPSARIsALNIVGD).
  Evidence (PMID 17060449; Mus musculus): Here, we show that Aurora-A phosphorylates NDEL1 at Ser251 at the beginning of mitotic entry. Interestingly, NDEL1 phosphorylated by Aurora-A was rapidly downregulated thereafter by ubiquitination-mediated protein degradation.